Organism: Mus musculus
Assembly: Homotrimer

Components:
Col8a1 (Collagen alpha-1(VIII) chain, UniProt Q00780), 3 copies

Evidence: physical interaction evidence used in manual assertion (ECO:0000353); wwpdb:1O91
References: PMID 1916105, PMID 17876790, PMID 29853175, PMID 12782141

Complex: Collagen type VIII trimer variant 2
Complex Portal accession: CPX-2968
Also called: Type VIII collagen variant 2

Type VIII collagens are the major component of the basement membrane of the corneal endothelium (Descemet's membranes).

Properties: Triple-helices consisting of about 1000 amino acids per chain forming a coiled coil structure. Each polypeptide forms a left-handed helix in which every third residue, glycine, comes into the centre of the superhelix. This is a non-fibrillar collagen which forms hexagonal lattice sheets.

Gene Ontology: collagen type VIII trimer (GO:0005591); extracellular matrix structural constituent (GO:0005201); basement membrane assembly (GO:0070831)